Reaction: Ajmalicine <-> Serpentine (SABIO-RK)
Pathways: Biosynthesis of secondary metabolites; Indole alkaloid biosynthesis
KEGG Reaction: R05849